EC 2.3.1.48: histone acetyltransferase (BRENDA) (part 25 of 26)

Names used (continued):
- HAT-B; Schizosaccharomyces pombe, Saccharomyces cerevisiae [Benson 2007, Poveda 2008]
- HAT-B complex; Saccharomyces cerevisiae [Poveda 2004]
- Hat1; Schizosaccharomyces pombe, Gallus gallus, Saccharomyces cerevisiae, Homo sapiens, Ictidomys tridecemlineatus [Benson 2007, Barman 2008, Poveda 2008, Wu 2012, Ngo 2019, Rouble 2018]
- Hat1p; Saccharomyces cerevisiae [Qin 2006]
- Hat2; Saccharomyces cerevisiae [Poveda 2008]
- HatB3.I; Saccharomyces cerevisiae [Sklenar 2004]
- HBO1; Homo sapiens, Mus musculus [Voss 2009, Iizuka 2009, Miotto 2008, Miotto 2010, Lan 2020, Fiorentino 2018, Tao 2017]
- histone (H4 K16) acetyltransferase; Drosophila melanogaster, Homo sapiens [Dmitriev 2008]
- histone acetyl transferase; Homo sapiens, Mus musculus [Dekker 2009, Perez-Campo 2009]
- histone acetylase; Homo sapiens [Miotto 2008, Miotto 2010]
- histone acetyltransferase; Saccharomyces cerevisiae, Arabidopsis thaliana, Homo sapiens, Plasmodium falciparum, Rattus norvegicus, Mus musculus, Herpes simplex virus, Toxoplasma gondii [Barrios 2007, Servet 2008, Lee 2007, Sung 2008, Souto 2008, Tahan 2008, Cui 2008, Buczek-Thomas 2008, Morimoto 2008, Costi 2007, Yang 2007, Badri 2008, Kutluay 2008, Kim 2009a, Yuan 2012, Jeffers 2016a, Ouyang 2019, Liu 2019a, Wang 2017]
- histone acetyltransferase 1; Homo sapiens [Ngo 2019]
- histone acetyltransferase AtGCN5; Arabidopsis thaliana [Bertrand 2003]
- histone acetyltransferase B; Saccharomyces cerevisiae [Poveda 2004, Poveda 2008]
- histone acetyltransferase Tip60; Homo sapiens [Lemercier 2003]
- histone acetyltransferase-1; Gallus gallus [Barman 2008]
- histone acetyltransferases; Homo sapiens [Deng 2016]
- histone H3 acetyltransferase; Saccharomyces cerevisiae [Fillingham 2008]
- histone H4 acetyltransferase; Homo sapiens [Iizuka 2009]
- histone H4 lysine 16 acetyltransferase; Homo sapiens [Fuellgrabe 2013]
- histone/protein lysine acetyltransferase; Saccharomyces cerevisiae [Berndsen 2008]
- HIV-1 Tat-interactive protein; Human immunodeficiency virus 1 [Yang 2014]
- hMOF; Homo sapiens [Taipale 2005, Yuan 2012, Fuellgrabe 2013]
- Hpa2; Acinetobacter baumannii, Saccharomyces cerevisiae [Tomar 2020, Fiorentino 2018]
- Hpa3; Saccharomyces cerevisiae [Fiorentino 2018]
- human acetylase binding to ORC1; Homo sapiens [Miotto 2008]
- Idm1; Arabidopsis thaliana [Qian 2012]
- K (lysine) acetyltransferase 8; Mus musculus [Yin 2017]
- K(lysine) acetyltransferase 8; Mus musculus [Valerio 2017]
- KAT; Mus musculus, Homo sapiens, Saccharomyces cerevisiae, Toxoplasma gondii, Drosophila melanogaster, Ictidomys tridecemlineatus, Bacillus subtilis [Ravindra 2009, Ginsburg 2009, Jeffers 2016a, Stilger 2013, Han 2017, Shrimp 2016, Fiorentino 2018, Priebbenow 2020, Rouble 2018, Vo 2020, Carabetta 2019, Deng 2016]
- KAT10; Saccharomyces cerevisiae [Fiorentino 2018]
- KAT11; Saccharomyces cerevisiae [Berndsen 2008, Fiorentino 2018]
- KAT12; Homo sapiens [Fiorentino 2018]
- KAT13A; Homo sapiens [Fiorentino 2018]
- KAT13B; Homo sapiens [Fiorentino 2018]
- KAT13C; Homo sapiens [Fiorentino 2018]
- KAT13D; Homo sapiens [Fiorentino 2018]
- KAT2; Saccharomyces cerevisiae [Berndsen 2008, Ouyang 2019]
- Kat2A; Homo sapiens, Mus musculus [Jiang 2012, Chen 2013, Han 2017, Ouyang 2019, Liu 2019a, Wang 2017, Fiorentino 2018, Deng 2016]
- KAT2A/GCN5; Homo sapiens [Ouyang 2019]
- Kat2b; Mus musculus, Homo sapiens [Bastiaansen 2013, Liu 2019a, Fiorentino 2018, Deng 2016]
- KAT3A; Homo sapiens [Fiorentino 2018]
- KAT3B; Homo sapiens [Fiorentino 2018]
- KAT4; Homo sapiens, Saccharomyces cerevisiae, Drosophila melanogaster [Fiorentino 2018]
- KAT5; Saccharomyces cerevisiae, Schizosaccharomyces pombe, Homo sapiens, Drosophila melanogaster [Berndsen 2008, Gomez 2008, Fiorentino 2018, Rollins 2017, Deng 2016]
- KAT6; Drosophila melanogaster [Feller 2015]
- KAT6A; Homo sapiens, Mus musculus [Fiorentino 2018, Leaver 2019, Priebbenow 2020]
- KAT6B; Homo sapiens [Simo-Riudalbas 2015, Fiorentino 2018]
- KAT7; Homo sapiens, Mus musculus [Lan 2020, Fiorentino 2018]
- KAT8; Homo sapiens, Mus musculus, Drosophila melanogaster [Wapenaar 2015, Fuellgrabe 2013, Valerio 2017, Yin 2017, Zhang 2018b, Fiorentino 2018, Deng 2016]
- KAT9; Homo sapiens [Fiorentino 2018]
- Lsy-12; Caenorhabditis elegans [OMeara 2010]
- lysine acetyltransferase; Mus musculus, Homo sapiens, Toxoplasma gondii, Saccharomyces cerevisiae, Drosophila melanogaster, Bacillus subtilis [Ravindra 2009, Ko 2009, Vonlaufen 2010, Jeffers 2016a, Stilger 2013, Han 2017, Shrimp 2016, Wang 2017, Lan 2020, Fiorentino 2018, Priebbenow 2020, Vo 2020, Rollins 2017, Carabetta 2019, Deng 2016]
- lysine acetyltransferase 2; Homo sapiens [Ouyang 2019]
- lysine acetyltransferase 2A; Mus musculus, Homo sapiens [Liu 2019a, Deng 2016]
- lysine acetyltransferase 2B; Homo sapiens [Deng 2016]
- lysine acetyltransferase 5; Homo sapiens [Deng 2016]
- lysine acetyltransferase 8; Homo sapiens [Deng 2016]
- lysine acetyltransferase complex; Saccharomyces cerevisiae [Dacquay 2017]
- lysine acetyltransferase p300; Saccharomyces cerevisiae [Yang 2011]
- lysine acetyltransferases; Ictidomys tridecemlineatus [Rouble 2018]
- lysine-acetyltransferase; Saccharomyces cerevisiae [Ouyang 2019]
- Mof; Homo sapiens, Drosophila melanogaster, Mus musculus [Dmitriev 2008, Voss 2009, Cai 2009, Li 2012a, Valerio 2017, Yin 2017, Zhang 2018b, Fiorentino 2018]
- monocytic leukemia zinc finger; Mus musculus [Perez-Campo 2009]
- monocytic leukemia zinc finger protein; Mus musculus [Katsumoto 2008]
- Morf; Mus musculus, Homo sapiens [Voss 2009, Simo-Riudalbas 2015, Fiorentino 2018]
- MORF histone acetyltransferase; Homo sapiens [Pelletier 2003]
- MOZ; Mus musculus, Homo sapiens [Perez-Campo 2009, Katsumoto 2008, Fiorentino 2018]
- MOZ histone acetyltransferase; Homo sapiens [Pelletier 2003]
- Moz related factor; Mus musculus [Voss 2009]
- Mst1; Schizosaccharomyces pombe [Gomez 2008]
- MtPat; Mycobacterium tuberculosis [Rittershaus 2018]
- Myb-binding protein 1A (UniProt); Homo sapiens [Fiorentino 2018]
- MYBBP1A; Homo sapiens [Fiorentino 2018]
- MYST; Homo sapiens, Drosophila melanogaster [Fiorentino 2018]
- MYST protein lysine acetyltransferase; Homo sapiens, Saccharomyces cerevisiae [Yuan 2012]
- MYST-related histone acetyltransferase complex (NuA4, NuA3 or ASA(SAS-I)); Saccharomyces cerevisiae [Carrozza 2003]
- MYST-related histone acetyltransferase complex (Tip60); Homo sapiens [Carrozza 2003]
- MYST1; Drosophila melanogaster, Homo sapiens, Mus musculus [Dmitriev 2008, Cai 2009, Fuellgrabe 2013, Yin 2017, Fiorentino 2018]
- MYST2; Homo sapiens, Mus musculus [Lan 2020, Fiorentino 2018]
- MYST3; Homo sapiens [Fiorentino 2018]
- MYST4; Homo sapiens [Simo-Riudalbas 2015, Fiorentino 2018]
- N(alpha)-acetyltransferase 10; Homo sapiens [Vo 2020]
- N-acetyltransferase; Pseudomonas aeruginosa [Shin 2017]
- N-terminal acetyltransferase; Homo sapiens [Vo 2020]
- NAA10; Drosophila melanogaster, Homo sapiens [Feller 2015, Vo 2020]
- NAT; Homo sapiens [Vo 2020]
- NAT4; Saccharomyces cerevisiae [Song 2003]
- NCoA-1 (UniProt); Homo sapiens [Fiorentino 2018]
- NCoA-3 (UniProt); Homo sapiens [Fiorentino 2018]
- NCOAT; Mus musculus [Toleman 2006]
- NCOAT (nuclear cytoplasmic O-GlcNacase and acetyltransferase, bifunctional enzyme); Mus musculus [Toleman 2004]
- Nepsilon-lysine acetyltransferase; Bacillus subtilis [Carabetta 2019]
- NuA4; Saccharomyces cerevisiae [Rollins 2017]
- NuA4 (the NuA4 histone acetyltransferase complex is composed of at least ACT1, ARP4, EAF3, EAF5, EAF6, EAF7, EPL1, ESA1, SWC4, TRA1, VID21, YAF9 and YNG2 subunits); Saccharomyces cerevisiae [Rollins 2017]
- NuA4 histone acetyltransferase; Saccharomyces cerevisiae [Le Masson 2003]
- NuA4 the NuA4 histone acetyltransferase complex is composed of at least ACT1, ARP4, EAF3, EAF5, EAF6, EAF7, EPL1, ESA1, SWC4, TRA1, VID21, YAF9 and YNG2 subunits; Saccharomyces cerevisiae [Dacquay 2017]
- nuclear cytoplasmicO-GlcNAcase and acetyltransferase; Mus musculus [Toleman 2006]
- nuclear receptor coactivator 1 (UniProt); Homo sapiens [Fiorentino 2018]
- nuclear receptor coactivator 3 (UniProt); Homo sapiens [Fiorentino 2018]
- Nut1; Saccharomyces cerevisiae [Fiorentino 2018]
- p/CAF; Homo sapiens [Berndsen 2008, Leemhuis 2008]
- P/CAF histone acetyltransferase; Homo sapiens [Leemhuis 2008]
- p160; Homo sapiens [Fiorentino 2018]
- p300; Rattus norvegicus, Homo sapiens, Mus musculus, Saccharomyces cerevisiae [Bardag-Gorce 2007, Guidez 2005, Huang 2005, Gong 2006, Souto 2008, Morimoto 2008, Costi 2007, Yang 2007, Badri 2008, Gorsuch 2009, Berndsen 2008, Karukurichi 2010, Chen 2008, Arif 2009, Banerjee 2012, He 2011, Liu 2013, Wapenaar 2015, Carradori 2014, Inagaki 2016a, Han 2017, Shrimp 2016, Liu 2019a, Madia 2017, Liu 2019b]
- p300; further papers [Fiorentino 2018, Sivanandam 2018, Lamparter 2016]
- p300 HAT; Homo sapiens [Karanam 2006, Mantelingu 2007, Stimson 2005, Sung 2008, Karukurichi 2010]
- p300 HAT (UniProt); Homo sapiens [Deng 2016]
- p300 histone acetyltransferase; Homo sapiens [Karanam 2006, Mantelingu 2007, Stimson 2005, Chen 2008, Kim 2009b]
- p300/CBP; Herpes simplex virus [Kutluay 2008]
- p300/CBP (CREB-binding protein (KAT3A) is a homologue of p300 (KAT3B)); Mus musculus [Ravindra 2009]
- p300/CBP (CREB-binding protein (KAT3A) is a homologue to p300 (KAT3B)); Homo sapiens [Ravindra 2009]
- p300/CBP associated factor; Homo sapiens [Dekker 2009, Ghizzoni 2009, Mehta 2011]
- p300/CBP histone acetyltransferase; Homo sapiens [Mai 2009, Karukurichi 2010]

References:
[Sklenar 2004] Sklenar, A.R.; Parthun, M.R. Characterization of yeast histone H3-specific type B histone acetyltransferases identifies an ADA2-independent Gcn5p activity (2004), BMC Biochem., 5, 11.
[Bertrand 2003] Bertrand, C.; Bergounioux, C.; Domenichini, S.; Delarue, M.; Zhou, D.X. Arabidopsis histone acetyltransferase AtGCN5 regulates the floral meristem activity through the WUSCHEL/AGAMOUS pathway (2003), J. Biol. Chem., 278, 28246-28251.
[Song 2003] Song, O.k.; Wang, X.; Waterborg, J.H.; Sternglanz, R. An Nalpha-acetyltransferase responsible for acetylation of the N-terminal residues of histones H4 and H2A (2003), J. Biol. Chem., 278, 38109-38112.
[Lemercier 2003] Lemercier, C.; Legube, G.; Caron, C.; Louwagie, M.; Garin, J.; Trouche, D.; Khochbin, S. Tip60 acetyltransferase activity is controlled by phosphorylation (2003), J. Biol. Chem., 278, 4713-4718.
[Poveda 2004] Poveda, A.; Pamblanco, M.; Tafrov, S.; Tordera, V.; Sternglanz, R.; Sendra, R. Hif1 is a component of yeast histone acetyltransferase B, a complex mainly localized in the nucleus (2004), J. Biol. Chem., 279, 16033-16043.
[Toleman 2004] Toleman, C.; Paterson, A.J.; Whisenhunt, T.R.; Kudlow, J.E. Characterization of the histone acetyltransferase (HAT) domain of a bifunctional protein with activable O-GlcNAcase and HAT activities (2004), J. Biol. Chem., 279, 53665-53673.
[Pelletier 2003] Pelletier, N.; Champagne, N.; Lim, H.; Yang, X.J. Expression, purification, and analysis of MOZ and MORF histone acetyltransferases (2003), Methods, 31, 24-32.
[Le Masson 2003] Le Masson, I.; Yu, D.Y.; Jensen, K.; Chevalier, A.; Courbeyrette, R.; Boulard, Y.; Smith, M.M.; Mann, C. Yaf9, a novel NuA4 histone acetyltransferase subunit, is required for the cellular response to spindle stress in yeast (2003), Mol. Cell. Biol., 23, 6086-6102.
[Taipale 2005] Taipale, M.; Rea, S.; Richter, K.; Vilar, A.; Lichter, P.; Imhof, A.; Akhtar, A. hMOF histone acetyltransferase is required for histone H4 lysine 16 acetylation in mammalian cells (2005), Mol. Cell. Biol., 25, 6798-6810.
[Carrozza 2003] Carrozza, M.J.; Utley, R.T.; Workman, J.L.; Cote, J. The diverse functions of histone acetyltransferase complexes (2003), Trends Genet., 19, 321-329.
[Bardag-Gorce 2007] Bardag-Gorce, F.; French, B.A.; Joyce, M.; Baires, M.; Montgomery, R.O.; Li, J.; French, S. Histone acetyltransferase p300 modulates gene expression in an epigenetic manner at high blood alcohol levels (2007), Exp. Mol. Pathol., 82, 197-202.
[Toleman 2006] Toleman, C.A.; Paterson, A.J.; Kudlow, J.E. The histone acetyltransferase NCOAT contains a zinc finger-like motif involved in substrate recognition (2006), J. Biol. Chem., 281, 3918-3925.
[Karanam 2006] Karanam, B.; Jiang, L.; Wang, L.; Kelleher, N.L.; Cole, P.A. Kinetic and mass spectrometric analysis of p300 histone acetyltransferase domain autoacetylation (2006), J. Biol. Chem., 281, 40292-40301.
[Benson 2007] Benson, L.J.; Phillips, J.A.; Gu, Y.; Parthun, M.R.; Hoffman, C.S.; Annunziato, A.T. Properties of the type B histone acetyltransferase Hat1: H4 tail interaction, site preference, and involvement in DNA repair (2007), J. Biol. Chem., 282, 836-842.
[Mantelingu 2007] Mantelingu, K.; Kishore, A.H.; Balasubramanyam, K.; Kumar, G.V.; Altaf, M.; Swamy, S.N.; Selvi, R.; Das, C.; Narayana, C.; Rangappa, K.S.; Kundu, T.K. Activation of p300 histone acetyltransferase by small molecules altering enzyme structure: probed by surface-enhanced Raman spectroscopy (2007), J. Phys. Chem. B, 111, 4527-4534.
[Barrios 2007] Barrios, A.; Selleck, W.; Hnatkovich, B.; Kramer, R.; Sermwittayawong, D.; Tan, S. Expression and purification of recombinant yeast Ada2/Ada3/Gcn5 and Piccolo NuA4 histone acetyltransferase complexes (2007), Methods, 41, 271-277.
[Stimson 2005] Stimson, L.; Rowlands, M.G.; Newbatt, Y.M.; Smith, N.F.; Raynaud, F.I.; Rogers, P.; Bavetsias, V.; Gorsuch, S.; Jarman, M.; Bannister, A.; Kouzarides, T.; McDonald, E.; Workman, P.; Aherne, G.W. Isothiazolones as inhibitors of PCAF and p300 histone acetyltransferase activity (2005), Mol. Cancer Ther., 4, 1521-1532.
[Guidez 2005] Guidez, F.; Howell, L.; Isalan, M.; Cebrat, M.; Alani, R.M.; Ivins, S.; Hormaeche, I.; McConnell, M.J.; Pierce, S.; Cole, P.A.; Licht, J.; Zelent, A. Histone acetyltransferase activity of p300 is required for transcriptional repression by the promyelocytic leukemia zinc finger protein (2005), Mol. Cell. Biol., 25, 5552-5566.
[Huang 2005] Huang, W.C.; Chen, C.C. Akt phosphorylation of p300 at Ser-1834 is essential for its histone acetyltransferase and transcriptional activity (2005), Mol. Cell. Biol., 25, 6592-6602.
[Qin 2006] Qin, S.; Parthun, M.R. Recruitment of the type B histone acetyltransferase Hat1p to chromatin is linked to DNA double-strand breaks (2006), Mol. Cell. Biol., 26, 3649-3658.
[Gong 2006] Gong, J.; Zhu, J.; Goodman, O.B.; Pestell, R.G.; Schlegel, P.N.; Nanus, D.M.; Shen, R. Activation of p300 histone acetyltransferase activity and acetylation of the androgen receptor by bombesin in prostate cancer cells (2006), Oncogene, 25, 2011-2021.
[Servet 2008] Servet, C.; Benhamed, M.; Latrasse, D.; Kim, W.; Delarue, M.; Zhou, D.X. Characterization of a phosphatase 2C protein as an interacting partner of the histone acetyltransferase GCN5 in Arabidopsis (2008), Biochim. Biophys. Acta, 1779, 376-382.
[Lee 2007] Lee, Y.H.; Hong, S.W.; Jun, W.; Cho, H.Y.; Kim, H.C.; Jung, M.G.; Wong, J.; Kim, H.I.; Kim, C.H.; Yoon, H.G. Anti-histone acetyltransferase activity from allspice extracts inhibits androgen receptor-dependent prostate cancer cell growth (2007), Biosci. Biotechnol. Biochem., 71, 2712-2719.
[Sung 2008] Sung, B.; Pandey, M.K.; Ahn, K.S.; Yi, T.; Chaturvedi, M.M.; Liu, M.; Aggarwal, B.B. Anacardic acid (6-nonadecyl salicylic acid), an inhibitor of histone acetyltransferase, suppresses expression of nuclear factor-kappaB-regulated gene products involved in cell survival, proliferation, invasion, and inflammation through inhibition of the i (2008), Blood, 111, 4880-4891.
[Souto 2008] Souto, J.A.; Conte, M.; Alvarez, R.; Nebbioso, A.; Carafa, V.; Altucci, L.; de Lera, A.R. Synthesis of benzamides related to anacardic acid and their histone acetyltransferase (HAT) inhibitory activities (2008), ChemMedChem, 3, 1435-1442.
[Tahan 2008] Tahan, F.; Jazrawi, E.; Moodley, T.; Rovati, G.E.; Adcock, I.M. Montelukast inhibits tumour necrosis factor-alpha-mediated interleukin-8 expression through inhibition of nuclear factor-kappaB p65-associated histone acetyltransferase activity (2008), Clin. Exp. Allergy, 38, 805-811.
[Cui 2008] Cui, L.; Miao, J.; Furuya, T.; Fan, Q.; Li, X.; Rathod, P.K.; Su, X.Z.; Cui, L. Histone acetyltransferase inhibitor anacardic acid causes changes in global gene expression during in vitro Plasmodium falciparum development (2008), Eukaryot. Cell, 7, 1200-1210.
[Buczek-Thomas 2008] Buczek-Thomas, J.A.; Hsia, E.; Rich, C.B.; Foster, J.A.; Nugent, M.A. Inhibition of histone acetyltransferase by glycosaminoglycans (2008), J. Cell. Biochem., 105, 108-120.
[Morimoto 2008] Morimoto, T.; Sunagawa, Y.; Kawamura, T.; Takaya, T.; Wada, H.; Nagasawa, A.; Komeda, M.; Fujita, M.; Shimatsu, A.; Kita, T.; Hasegawa, K. The dietary compound curcumin inhibits p300 histone acetyltransferase activity and prevents heart failure in rats (2008), J. Clin. Invest., 118, 868-878.
[Costi 2007] Costi, R.; Di Santo, R.; Artico, M.; Miele, G.; Valentini, P.; Novellino, E.; Cereseto, A. Cinnamoyl compounds as simple molecules that inhibit p300 histone acetyltransferase (2007), J. Med. Chem., 50, 1973-1977.
[Yang 2007] Yang, Y.; Wolf, L.V.; Cvekl, A. Distinct embryonic expression and localization of CBP and p300 histone acetyltransferases at the mouse alphaA-crystallin locus in lens (2007), J. Mol. Biol., 369, 917-926.
[Badri 2008] Badri, K.R.; Zhou, Y.; Dhru, U.; Aramgam, S.; Schuger, L. Tension Induced/inhibited Proteins (TIPs) are novel partners of the histone acetyltransferase p300: TIPs SANT domain in p300 activity and TIP-6-induced adipogenesis (2008), Mol. Cell. Biol., 28, 6358-6372.
[Kutluay 2008] Kutluay, S.B.; Doroghazi, J.; Roemer, M.E.; Triezenberg, S.J. Curcumin inhibits herpes simplex virus immediate-early gene expression by a mechanism independent of p300/CBP histone acetyltransferase activity (2008), Virology, 373, 239-247.
[Barman 2008] Barman, H.K.; Takami, Y.; Nishijima, H.; Shibahara, K.; Sanematsu, F.; Nakayama, T. Histone acetyltransferase-1 regulates integrity of cytosolic histone H3-H4 containing complex (2008), Biochem. Biophys. Res. Commun., 373, 624-630.
[Dmitriev 2008] Dmitriev, R.I.; Shakhparonov, M.I.; Pestov, N.B. Structure and function of MYST1 histone acetyltransferase in the interactome of animal cells (2008), Biochemistry (Moscow), 73, 839-852.
[Voss 2009] Voss, A.K.; Thomas, T. MYST family histone acetyltransferases take center stage in stem cells and development (2009), Bioessays, 31, 1050-1061.
[Mai 2009] Mai, A.; Rotili, D.; Tarantino, D.; Nebbioso, A.; Castellano, S.; Sbardella, G.; Tini, M.; Altucci, L. Identification of 4-hydroxyquinolines inhibitors of p300/CBP histone acetyltransferases (2009), Bioorg. Med. Chem. Lett., 19, 1132-1135.
[Dekker 2009] Dekker, F.J.; Ghizzoni, M.; van der Meer, N.; Wisastra, R.; Haisma, H.J. Inhibition of the PCAF histone acetyl transferase and cell proliferation by isothiazolones (2009), Bioorg. Med. Chem., 17, 460-466.
[Gorsuch 2009] Gorsuch, S.; Bavetsias, V.; Rowlands, M.G.; Aherne, G.W.; Workman, P.; Jarman, M.; McDonald, E. Synthesis of isothiazol-3-one derivatives as inhibitors of histone acetyltransferases (HATs) (2009), Bioorg. Med. Chem., 17, 467-474.
[Perez-Campo 2009] Perez-Campo, F.M.; Borrow, J.; Kouskoff, V.; Lacaud, G. The histone acetyl transferase activity of monocytic leukemia zinc finger is critical for the proliferation of hematopoietic precursors (2009), Blood, 113, 4866-4874.
[Katsumoto 2008] Katsumoto, T.; Yoshida, N.; Kitabayashi, I. Roles of the histone acetyltransferase monocytic leukemia zinc finger protein in normal and malignant hematopoiesis (2008), Cancer Sci., 99, 1523-1527.
[Kim 2009a] Kim, W.; Benhamed, M.; Servet, C.; Latrasse, D.; Zhang, W.; Delarue, M.; Zhou, D.X. Histone acetyltransferase GCN5 interferes with the miRNA pathway in Arabidopsis (2009), Cell Res., 19, 899-909.
[Berndsen 2008] Berndsen, C.E.; Denu, J.M. Catalysis and substrate selection by histone/protein lysine acetyltransferases (2008), Curr. Opin. Struct. Biol., 18, 682-689.
[Ghizzoni 2009] Ghizzoni, M.; Haisma, H.J.; Dekker, F.J. Reactivity of isothiazolones and isothiazolone-1-oxides in the inhibition of the PCAF histone acetyltransferase (2009), Eur. J. Med. Chem., 44, 4855-4861.
[Poveda 2008] Poveda, A.; Sendra, R. Site specificity of yeast histone acetyltransferase B complex in vivo (2008), FEBS J., 275, 2122-2136.
[Leemhuis 2008] Leemhuis, H.; Nightingale, K.P.; Hollfelder, F. Directed evolution of a histone acetyltransferase - enhancing thermostability, whilst maintaining catalytic activity and substrate specificity (2008), FEBS J., 275, 5635-5647.
[Iizuka 2009] Iizuka, M.; Takahashi, Y.; Mizzen, C.A.; Cook, R.G.; Fujita, M.; Allis, C.D.; Frierson, H.F.; Fukusato, T.; Smith, M.M. Histone acetyltransferase Hbo1: catalytic activity, cellular abundance, and links to primary cancers (2009), Gene, 436, 108-114.
[Miotto 2008] Miotto, B.; Struhl, K. HBO1 histone acetylase is a coactivator of the replication licensing factor Cdt1 (2008), Genes Dev., 22, 2633-2638.
[Gomez 2008] Gomez, E.B.; Nugent, R.L.; Laria, S.; Forsburg, S.L. Schizosaccharomyces pombe histone acetyltransferase Mst1 (KAT5) is an essential protein required for damage response and chromosome segregation (2008), Genetics, 179, 757-771.
[Karukurichi 2010] Karukurichi, K.R.; Wang, L.; Uzasci, L.; Manlandro, C.M.; Wang, Q.; Cole, P.A. Analysis of p300/CBP histone acetyltransferase regulation using circular permutation and semisynthesis (2010), J. Am. Chem. Soc., 132, 1222-1223.
[Chen 2008] Chen, W.; Bacanamwo, M.; Harrison, D.G. Activation of p300 histone acetyltransferase activity is an early endothelial response to laminar shear stress and is essential for stimulation of endothelial nitric-oxide synthase mRNA transcription (2008), J. Biol. Chem., 283, 16293-16298.
[Ravindra 2009] Ravindra, K.C.; Selvi, B.R.; Arif, M.; Reddy, B.A.; Thanuja, G.R.; Agrawal, S.; Pradhan, S.K.; Nagashayana, N.; Dasgupta, D.; Kundu, T.K. Inhibition of lysine acetyltransferase KAT3B/p300 activity by a naturally occurring hydroxynaphthoquinone, plumbagin (2009), J. Biol. Chem., 284, 24453-24464.
[Ko 2009] Ko, M.H.; Puglielli, L. Two endoplasmic reticulum (ER)/ER intermediate compartment-based lysine acetyltransferases post-translationally regulate BACE1 levels (2009), J. Biol. Chem., 284, 2482-2492.
[Cai 2009] Cai, Y.; Jin, J.; Swanson, S.K.; Cole, M.D.; Choi, S.H.; Florens, L.; Washburn, M.P.; Conaway, J.W.; Conaway, R.C. Subunit composition and substrate specificity of a MOF-containing histone acetyltransferase distinct from the male-specific lethal (MSL) complex (2009), J. Biol. Chem., 285, 4268-4272.
[Arif 2009] Arif, M.; Pradhan, S.K.; Thanuja, G.R.; Vedamurthy, B.M.; Agrawal, S.; Dasgupta, D.; Kundu, T.K. Mechanism of p300 specific histone acetyltransferase inhibition by small molecules (2009), J. Med. Chem., 52, 267-277.
[Fillingham 2008] Fillingham, J.; Recht, J.; Silva, A.C.; Suter, B.; Emili, A.; Stagljar, I.; Krogan, N.J.; Allis, C.D.; Keogh, M.C.; Greenblatt, J.F. Chaperone control of the activity and specificity of the histone H3 acetyltransferase Rtt109 (2008), Mol. Cell. Biol., 28, 4342-4353.
[Ginsburg 2009] Ginsburg, D.S.; Govind, C.K.; Hinnebusch, A.G. NuA4 lysine acetyltransferase Esa1 is targeted to coding regions and stimulates transcription elongation with Gcn5 (2009), Mol. Cell. Biol., 29, 6473-6487.
[Miotto 2010] Miotto, B.; Struhl, K. HBO1 histone acetylase activity is essential for DNA replication licensing and inhibited by geminin (2010), Mol. Cell, 37, 57-66.
[Kim 2009b] Kim, M.K.; Shin, J.M.; Eun, H.C.; Chung, J.H. The role of p300 histone acetyltransferase in UV-induced histone modifications and MMP-1 gene transcription (2009), PLoS ONE, 4, e4864.
[Yang 2011] Yang, Y.Y.; Yu-Ying, Y.; Grammel, M.; Markus, G.; Hang, H.C.; Howard, H.C. Identification of lysine acetyltransferase p300 substrates using 4-pentynoyl-coenzyme A and bioorthogonal proteomics (2011), Bioorg. Med. Chem. Lett., 21, 4976-4979.
[Li 2012a] Li, X.; Li, L.; Pandey, R.; Byun, J.S.; Gardner, K.; Qin, Z.; Dou, Y. The histone acetyltransferase MOF is a key regulator of the embryonic stem cell core transcriptional network (2012), Cell stem cell, 11, 163-178.
[Yuan 2012] Yuan, H.; Rossetto, D.; Mellert, H.; Dang, W.; Srinivasan, M.; Johnson, J.; Hodawadekar, S.; Ding, E.C.; Speicher, K.; Abshiru, N.; Perry, R.; Wu, J.; Yang, C.; Zheng, Y.G.; Speicher, D.W.; Thibault, P.; Verreault, A.; Johnson, F.B.; Berger, S.L.; Sternglanz, R.; McMahon, S.B.; Cote, J.; Marmorstein, R. MYST protein acetyltransferase activity requires active site lysine autoacetylation (2012), EMBO J., 31, 58-70.
[Banerjee 2012] Banerjee, S.; M, A.; Rakshit, T.; Roy, N.S.; Kundu, T.K.; Roy, S.; Mukhopadhyay, R. Structural features of human histone acetyltransferase p300 and its complex with p53 (2012), FEBS Lett., 586, 3793-3798.
[OMeara 2010] OMeara, M.M.; Zhang, F.; Hobert, O. Maintenance of neuronal laterality in Caenorhabditis elegans through MYST histone acetyltransferase complex components LSY-12, LSY-13 and LIN-49 (2010), Genetics, 186, 1497-1502.
[Vonlaufen 2010] Vonlaufen, N.; Naguleswaran, A.; Coppens, I.; Sullivan, W.J. MYST family lysine acetyltransferase facilitates ataxia telangiectasia mutated (ATM) kinase-mediated DNA damage response in Toxoplasma gondii (2010), J. Biol. Chem., 285, 11154-11161.
[He 2011] He, T.; Hong, S.Y.; Huang, L.; Xue, W.; Yu, Z.; Kwon, H.; Kirk, M.; Ding, S.J.; Su, K.; Zhang, Z. Histone acetyltransferase p300 acetylates Pax5 and strongly enhances Pax5-mediated transcriptional activity (2011), J. Biol. Chem., 286, 14137-14145.
[Mehta 2011] Mehta, K.R.; Yang, C.Y.; Montclare, J.K. Modulating substrate specificity of histone acetyltransferase with unnatural amino acids (2011), Mol. Biosyst., 7, 3050-3055.
[Jiang 2012] Jiang, J.; Lu, J.; Lu, D.; Liang, Z.; Li, L.; Ouyang, S.; Kong, X.; Jiang, H.; Shen, B.; Luo, C. Investigation of the acetylation mechanism by GCN5 histone acetyltransferase (2012), PLoS ONE, 7, e36660.
[Wu 2012] Wu, H.; Moshkina, N.; Min, J.; Zeng, H.; Joshua, J.; Zhou, M.M.; Plotnikov, A.N. Structural basis for substrate specificity and catalysis of human histone acetyltransferase 1 (2012), Proc. Natl. Acad. Sci. USA, 109, 8925-8930.
[Qian 2012] Qian, W.; Miki, D.; Zhang, H.; Liu, Y.; Zhang, X.; Tang, K.; Kan, Y.; La, H.; Li, X.; Li, S.; Zhu, X.; Shi, X.; Zhang, K.; Pontes, O.; Chen, X.; Liu, R.; Gong, Z.; Zhu, J. A histone acetyltransferase regulates active DNA demethylation in Arabidopsis (2012), Science, 336, 1445-1448.
[Liu 2013] Liu, Z.; Luo, X.; Liu, L.; Zhao, W.; Guo, S.; Guo, Y.; Wang, N.; He, H.; Liao, X.; Ma, W.; Zhou, H.; Zhang, T. Histone acetyltransferase p300 promotes MKL1-mediated transactivation of catechol-O-methyltransferase gene (2013), Acta Biochim. Biophys. Sin. (Shanghai), 45, 1002-1010.
[Jeffers 2016a] Jeffers, V.; Gao, H.; Checkley, L.A.; Liu, Y.; Ferdig, M.T.; Sullivan, W.J. Garcinol inhibits GCN5-mediated lysine acetyltransferase activity and prevents replication of the parasite Toxoplasma gondii (2016), Antimicrob. Agents Chemother., 60, 2164-2170.
[Bastiaansen 2013] Bastiaansen, A.J.; Ewing, M.M.; de Boer, H.C.; van der Pouw Kraan, T.C.; de Vries, M.R.; Peters, E.A.; Welten, S.M.; Arens, R.; Moore, S.M.; Faber, J.E.; Jukema, J.W.; Hamming, J.F.; Nossent, A.Y.; Quax, P.H. Lysine acetyltransferase PCAF is a key regulator of arteriogenesis (2013), Arterioscler. Thromb. Vasc. Biol., 33, 1902-1910.
[Simo-Riudalbas 2015] Simo-Riudalbas, L.; Perez-Salvia, M.; Setien, F.; Villanueva, A.; Moutinho, C.; Martinez-Cardus, A.; Moran, S.; Berdasco, M.; Gomez, A.; Vidal, E.; Soler, M.; Heyn, H.; Vaquero, A.; de la Torre, C.; Barcelo-Batllori, S.; Vidal, A.; Roz, L.; Pastorino, U.; Szakszon, K.; Borck, G.; Moura, C.S.; Carneiro, F.; Zondervan, I.; Savola, S.; Iwakawa, R.; Kohno, T.; Yokota, J.; Esteller, M. KAT6B is a tumor suppressor histone H3 lysine 23 acetyltransferase undergoing genomic loss in small cell lung cancer (2015), Cancer Res., 75, 3936-3945.
[Yang 2014] Yang, C.; Ngo, L.; Zheng, Y.G. Rational design of substrate-based multivalent inhibitors of the histone acetyltransferase Tip60 (2014), ChemMedChem, 9, 537-541.
[Wapenaar 2015] Wapenaar, H.; van der Wouden, P.E.; Groves, M.R.; Rotili, D.; Mai, A.; Dekker, F.J. Enzyme kinetics and inhibition of histone acetyltransferase KAT8 (2015), Eur. J. Med. Chem., 105, 289-296.
[Carradori 2014] Carradori, S.; Rotili, D.; De Monte, C.; Lenoci, A.; D'Ascenzio, M.; Rodriguez, V.; Filetici, P.; Miceli, M.; Nebbioso, A.; Altucci, L.; Secci, D.; Mai, A. Evaluation of a large library of (thiazol-2-yl)hydrazones and analogues as histone acetyltransferase inhibitors: enzyme and cellular studies (2014), Eur. J. Med. Chem., 80, 569-578.
[Inagaki 2016a] Inagaki, Y.; Shiraki, K.; Sugimoto, K.; Yada, T.; Tameda, M.; Ogura, S.; Yamamoto, N.; Takei, Y.; Ito, M. Epigenetic regulation of proliferation and invasion in hepatocellular carcinoma cells by CBP/p300 histone acetyltransferase activity (2016), Int. J. Oncol., 48, 533-540.
[Chen 2013] Chen, L.; Wei, T.; Si, X.; Wang, Q.; Li, Y.; Leng, Y.; Deng, A.; Chen, J.; Wang, G.; Zhu, S.; Kang, J. Lysine acetyltransferase GCN5 potentiates the growth of non-small cell lung cancer via promotion of E2F1, cyclin D1, and cyclin E1 expression (2013), J. Biol. Chem., 288, 14510-14521.
[Stilger 2013] Stilger, K.L.; Sullivan, W.J. Elongator protein 3 (Elp3) lysine acetyltransferase is a tail-anchored mitochondrial protein in Toxoplasma gondii (2013), J. Biol. Chem., 288, 25318-25329.
[Feller 2015] Feller, C.; Forne, I.; Imhof, A.; Becker, P.B. Global and specific responses of the histone acetylome to systematic perturbation (2015), Mol. Cell, 57, 559-571.
[Fuellgrabe 2013] Fuellgrabe, J.; Lynch-Day, M.A.; Heldring, N.; Li, W.; Struijk, R.B.; Ma, Q.; Hermanson, O.; Rosenfeld, M.G.; Klionsky, D.J.; Joseph, B. The histone H4 lysine 16 acetyltransferase hMOF regulates the outcome of autophagy (2013), Nature, 500, 468-471.
[Han 2017] Han, Z.; Chou, C.W.; Yang, X.; Bartlett, M.G.; Zheng, Y.G. Profiling cellular substrates of lysine acetyltransferases GCN5 and p300 with orthogonal labeling and click chemistry (2017), ACS Chem. Biol., 12, 1547-1555 .
[Shrimp 2016] Shrimp, J.H.; Sorum, A.W.; Garlick, J.M.; Guasch, L.; Nicklaus, M.C.; Meier, J.L. Characterizing the covalent targets of a small molecule inhibitor of the lysine acetyltransferase P300 (2016), ACS Med. Chem. Lett., 7, 151-155 .
[Ouyang 2019] Ouyang, C.; Mu, J.; Lu, Q.; Li, J.; Zhu, H.; Wang, Q.; Zou, M.H.; Xie, Z. Autophagic degradation of KAT2A/GCN5 promotes directional migration of vascular smooth muscle cells by reducing TUBA/alpha-tubulin acetylation (2019), Autophagy, 2019, 1-18 .
[Shin 2017] Shin, S.; Choe, J. Crystal structure of Pseudomonas aeruginosa N-acetyltransferase PA4534 (2017), Biochem. Biophys. Res. Commun., 487, 236-240 .
[Tomar 2020] Tomar, J.; Hosur, R. Polyamine acetylation and substrate-induced oligomeric states in histone acetyltransferase of multiple drug resistant Acinetobacter baumannii (2020), Biochimie, 168, 268-276 .
[Valerio 2017] Valerio, D.; Xu, H.; Eisold, M.; Woolthuis, C.; Pandita, T.; Armstrong, S. Histone acetyltransferase activity of MOF is required for adult but not early fetal hematopoiesis in mice (2017), Blood, 129, 48-59 .
[Liu 2019a] Liu, Y.; Bao, C.; Wang, L.; Han, R.; Beier, U.H.; Akimova, T.; Cole, P.A.; Dent, S.Y.R.; Hancock, W.W. Complementary roles of GCN5 and PCAF in Foxp3+ T-regulatory cells (2019), Cancers (Basel), 11, 554 .
[Rittershaus 2018] Rittershaus, E.S.C.; Baek, S.H.; Krieger, I.V.; Nelson, S.J.; Cheng, Y.S.; Nambi, S.; Baker, R.E.; Leszyk, J.D.; Shaffer, S.A.; Sacchettini, J.C.; Sassetti, C.M. A lysine acetyltransferase contributes to the metabolic adaptation to hypoxia in Mycobacterium tuberculosis (2018), Cell Chem. Biol., 25, 1495-1505.e3 .
[Wang 2017] Wang, Y.; Yun, C.; Gao, B.; Xu, Y.; Zhang, Y.; Wang, Y.; Kong, Q.; Zhao, F.; Wang, C.R.; Dent, S.Y.R.; Wang, J.; Xu, X.; Li, H.B.; Fang, D. The lysine acetyltransferase GCN5 is required for iNKT cell development through EGR2 acetylation (2017), Cell Rep., 20, 600-612 .
[Lan 2020] Lan, R.; Wang, Q. Deciphering structure, function and mechanism of lysine acetyltransferase HBO1 in protein acetylation, transcription regulation, DNA replication and its oncogenic properties in cancer (2020), Cell. Mol. Life Sci., 77, 637-649 .
[Ngo 2019] Ngo, L.; Brown, T.; Zheng, Y.G. Bisubstrate inhibitors to target histone acetyltransferase 1 (2019), Chem. Biol. Drug Des., 93, 865-873 .
[Madia 2017] Madia, V.; Benedetti, R.; Barreca, M.; Ngo, L.; Pescatori, L.; Messore, A.; Pupo, G.; Saccoliti, F.; Valente, S.; Mai, A.; Scipione, L.; Zheng, Y.; Tintori, C.; Botta, M.; Cecchetti, V.; Altucci, L.; Di Santo, R.; Costi, R. Structure-activity relationships on cinnamoyl derivatives as inhibitors of p300 histone acetyltransferase (2017), ChemMedChem, 12, 1359-1368 .
[Yin 2017] Yin, S.; Jiang, X.; Jiang, H.; Gao, Q.; Wang, F.; Fan, S.; Khan, T.; Jabeen, N.; Khan, M.; Ali, A.; Xu, P.; Pandita, T.; Fan, H.; Zhang, Y.; Shi, Q. Histone acetyltransferase KAT8 is essential for mouse oocyte development by regulating reactive oxygen species levels (2017), Development, 144, 2165-2174 .
[Zhang 2018b] Zhang, R.; Wang, J.; Zhao, L.; Liu, S.; Du, D.; Ding, H.; Chen, S.; Yue, L.; Liu, Y.C.; Zhang, C.; Liu, H.; Luo, C. Identification of novel inhibitors of histone acetyltransferase hMOF through high throughput screening (2018), Eur. J. Med. Chem., 157, 867-876 .
[Liu 2019b] Liu, R.; Zhang, Z.; Yang, H.; Zhou, K.; Geng, M.; Zhou, W.; Zhang, M.; Huang, X.; Li, Y. Design, synthesis, and biological evaluation of a new class of histone acetyltransferase p300 inhibitors (2019), Eur. J. Med. Chem., 180, 171-190 .
[Fiorentino 2018] Fiorentino, F.; Mai, A.; Rotili, D. Lysine acetyltransferase inhibitors structure-activity relationships and potential therapeutic implications (2018), Future Med. Chem., 10, 1067-1091 .
[Dacquay 2017] Dacquay, L.; Flint, A.; Butcher, J.; Salem, D.; Kennedy, M.; Kaern, M.; Stintzi, A.; Baetz, K. NuA4 lysine acetyltransferase complex contributes to phospholipid homeostasis in Saccharomyces cerevisiae (2017), G3 (Bethesda), 7, 1799-1809 .
[Sivanandam 2018] Sivanandam, M.; Saravanan, K.; Kumaradhas, P. Insights into intermolecular interactions, electrostatic properties and the stability of C646 in the binding pocket of p300 histone acetyltransferase enzyme A combined molecular dynamics and charge density study (2018), J. Biomol. Struct. Dyn., 36, 3246-3264 .
[Leaver 2019] Leaver, D.; Cleary, B.; Nguyen, N.; Priebbenow, D.; Lagiakos, H.; Sanchez, J.; Xue, L.; Huang, F.; Sun, Y.; Mujumdar, P.; Mudududdla, R.; Varghese, S.; Teguh, S.; Charman, S.; White, K.; Katneni, K.; Cuellar, M.; Strasser, J.; Dahlin, J.; Walters, M. Discovery of benzoylsulfonohydrazides as potent inhibitors of the histone acetyltransferase KAT6A (2019), J. Med. Chem., 62, 7146-7159 .
[Priebbenow 2020] Priebbenow, D.L.; Leaver, D.J.; Nguyen, N.; Cleary, B.; Lagiakos, H.R.; Sanchez, J.; Xue, L.; Huang, F.; Sun, Y.; Mujumdar, P.; Mudududdla, R.; Varghese, S.; Teguh, S.; Charman, S.A.; White, K.L.; Shackleford, D.M.; Katneni, K.; Cuellar, M.; Strasser, J.M.; Dahlin, J.L.; Walters, M.A.; Street, I.P.; Monahan, B.J.; Jarman, K.E.; Jousset Sabroux, H.; Falk, H.; Chung, M.C.; Hermans, S.J.; Downer, N.L.; Parker, M.W.; Voss, A.K.; Thomas, T.; Baell, J.B. Discovery of acylsulfonohydrazide-derived inhibitors of the lysine acetyltransferase, KAT6A, as potent senescence-inducing anti-cancer agents (2020), J. Med. Chem., 63, 4655-4684 .
[Rouble 2018] Rouble, A.N.; Hawkins, L.J.; Storey, K.B. Roles for lysine acetyltransferases during mammalian hibernation (2018), J. Therm. Biol., 74, 71-76 .
[Vo 2020] Vo, T.T.L.; Park, J.H.; Lee, E.J.; Nguyen, Y.T.K.; Han, B.W.; Nguyen, H.T.T.; Mun, K.C.; Ha, E.; Kwon, T.K.; Kim, K.W.; Jeong, C.H.; Seo, J.H. Characterization of lysine acetyltransferase activity of recombinant human ARD1/NAA10 (2020), Molecules, 25, 588 .
[Tao 2017] Tao, Y.; Zhong, C.; Zhu, J.; Xu, S.; Ding, J. Structural and mechanistic insights into regulation of HBO1 histone acetyltransferase activity by BRPF2 (2017), Nucleic Acids Res., 45, 5707-5719 .
[Rollins 2017] Rollins, M.; Huard, S.; Morettin, A.; Takuski, J.; Pham, T.T.; Fullerton, M.D.; Cote, J.; Baetz, K. Lysine acetyltransferase NuA4 and acetyl-CoA regulate glucose-deprived stress granule formation in Saccharomyces cerevisiae (2017), PLoS Genet., 13, e1006626 .
[Carabetta 2019] Carabetta, V.J.; Greco, T.M.; Cristea, I.M.; Dubnau, D. YfmK is an Nepsilon-lysine acetyltransferase that directly acetylates the histone-like protein HBsu in Bacillus subtilis (2019), Proc. Natl. Acad. Sci. USA, 116, 3752-3757 .
[Deng 2016] Deng, W.; Wang, C.; Zhang, Y.; Xu, Y.; Zhang, S.; Liu, Z.; Xue, Y. GPS-PAIL prediction of lysine acetyltransferase-specific modification sites from protein sequences (2016), Sci. Rep., 6, 39787 .
[Lamparter 2016] Lamparter, C.; Winn, L. Valproic acid exposure decreases Cbp/p300 protein expression and histone acetyltransferase activity in P19 cells (2016), Toxicol. Appl. Pharmacol., 306, 69-78 .